An enzyme

Reaction
* a Delta7-sterol + 2 ferrocytochrome b5 + O2 + 2 H+ = a Delta5,7-sterol + 2 ferricytochrome b5 + 2 H2O

Reactions in KEGG
* Lathosterol + 2 Ferrocytochrome b5 + Oxygen + 2 H+ <=> 7-Dehydrocholesterol + 2 Ferricytochrome b5 + 2 H2O (R07215)
* Delta7-Avenasterol + 2 Ferrocytochrome b5 + Oxygen + 2 H+ <=> 5-Dehydroavenasterol + 2 Ferricytochrome b5 + 2 H2O (R07486)
* Episterol + 2 Ferrocytochrome b5 + Oxygen + 2 H+ <=> 5-Dehydroepisterol + 2 Ferricytochrome b5 + 2 H2O (R07491)

Substrates
* Delta7-sterol; ferrocytochrome b5; O2; H+

Products
* Delta5,7-sterol; ferricytochrome b5; H2O

Pathways
* Steroid biosynthesis (map00100)
* Metabolic pathways (map01100)
* Biosynthesis of secondary metabolites (map01110)

This enzyme is Delta7-sterol 5(6)-desaturase.
EC 1.14.19.20
Class: Oxidoreductases > Acting on paired donors, with incorporation or reduction of molecular oxygen > With oxidation of a pair of donors resulting in the reduction of O2 to two molecules of water
Systematic name: Delta7-sterol,ferrocytochrome b5:oxygen oxidoreductase 5,6-dehydrogenating
Also called: lathosterol oxidase; Delta7-sterol Delta5-dehydrogenase; Delta7-sterol 5-desaturase; Delta7-sterol-C5(6)-desaturase; 5-DES; SC5DL (gene name); ERG3 (gene name)

Comment
* This enzyme, found in eukaryotic organisms, catalyses the introduction of a double bond between the C5 and C6 carbons of the B ring of Delta7-sterols, to yield the corresponding Delta5,7-sterols. The enzymes from yeast, plants and vertebrates act on avenasterol, episterol, and lathosterol, respectively. The enzyme is located at the endoplasmic reticulum and is membrane bound.

Orthologs
* Delta7-sterol 5-desaturase (SC5DL, ERG3, K00227): human SC5D; budding yeast ERG3; Arabidopsis STE1, AT3G02590

History
* EC 1.14.19.20 created 1972 as EC 1.3.3.2, transferred 2005 to EC 1.14.21.6, transferred 2015 to EC 1.14.19.20

References
* DEMPSEY ME et al. THE INTERMEDIARY ROLE OF DELTA-5,7-CHOLESTADIEN-3-BETA-OL IN CHOLESTEROL BIOSYNTHESIS. J Biol Chem 239:1381-7 (1964) PMID:14189869
* Honjo K et al. Partial purification and characterization of lathosterol 5-desaturase from rat liver microsomes. J Biochem 97:955-9 (1985) PMID:4019441
* Arthington BA et al. Cloning, disruption and sequence of the gene encoding yeast C-5 sterol desaturase. Gene 102:39-44 (1991) PMID:1864507
* Taton M and Rahier A. Plant sterol biosynthesis: identification and characterization of higher plant delta 7-sterol C5(6)-desaturase. Arch Biochem Biophys 325:279-88 (1996) PMID:8561508
* Nishino H et al. Temperature-induced differential kinetic properties between an initial burst and the following steady state in membrane-bound enzymes: studies on lathosterol 5-desaturase. Arch Biochem Biophys 339:298-304 (1997) PMID:9056262
* Taton M et al. Role of highly conserved residues in the reaction catalyzed by recombinant Delta7-sterol-C5(6)-desaturase studied by site-directed mutagenesis. Biochemistry 39:701-11 (2000) PMID:10651635
* Poklepovich TJ et al. The cytochrome b5 dependent C-5(6) sterol desaturase DES5A from the endoplasmic reticulum of Tetrahymena thermophila complements ergosterol biosynthesis mutants  in Saccharomyces cerevisiae. Steroids 77:1313-20 (2012) PMID:22982564
